Text mining of the figure suggests these Homo sapiens genes: POR, AR, RELA, ESR2

Caption: (A) Upstream regulator beta-estradiol. Predicted upregulation of beta-estradiol, as described in the Discussion; (B) Upstream regulator TGFB1. Predicted downregulation of TGFB1 contributes to the observed increased expression of gene candidates SFTPC and SFTPB. Figures generated via QIAGEN Ingenuity Pathway Analysis (IPA) with permission from QIAGEN Silicon Valley. The figures demonstrate the predicted downstream alterations due to variation in the expression of the upstream regulator in metastatic versus primary ES. Orange shape is predicted activation, blue shape is predicted inhibition, green shape is increased expression, red shape is decreased expression. Solid line and arrow is direct effect and dashed line and arrow is indirect effect. Orange line is leads to activation, blue line is leads to inhibition, and grey line is effect is not predicted
Paper: Genetic Profiling of Primary Versus Metastatic Ewing Sarcoma for Therapeutic Target Identification. Carly Mitchell, et al. Life (Basel). 2026 Jun;16(6). PMC13302273, F3
Pathway figure: Upstream regulator beta-estradiol
